Dexamethasone for Severe COVID-19: How Does It Work at Cellular and Molecular Levels?
Dexamethasone for Severe COVID-19: How Does It Work at Cellular and Molecular Levels?. Tomoshige Kino, et al. Int J Mol Sci. 2021 Jul;22(13):6764. PMC8269070, F4

SARS-CoV-2′s life cycle in a host cell and its expected interference with the GR signaling pathway. Upon infection to a host cell, SARS-CoV-2 releases its positive-sense single-stranded genomic (g) RNA into the cytoplasm and initiates synthesis of its RNAs and their encoding proteins. On the other hand, the infection activates local anti-viral innate immune system through host PRRs, which in turn stimulate production/release of type I IFNs. Activated PRRs and released IFNs further stimulate host transcription factors (e.g., NFκB, AP1, STATs and IRFs) for the expression of ISGs and proinflammatory cytokine genes. Some of the produced viral proteins (e.g., NSP6, NSP13, ORF3, and ORF6) shift host cell activities toward viral replication, such as by changing the activities of host kinases, transcription factors, nuclear pore complex, and RNA processing machinery, whereas they downregulate host innate immunity. In the process of modulating host cell activities, SARS-CoV-2 appears to suppress coincidentally the facilitative effects of GR on viral replication by affecting multiple components of its intracellular signaling pathway. Host and viral proteins are indicated with regular and italic letters, respectively. AP1: activator protein-1, GR: glucocorticoid receptor, GRIP1: glucocorticoid receptor-interacting protein-1, IFN: interferon, IRF: interferon regulatory factor, ISG: IFN-stimulated gene, NFκB: nuclear factor of κB, NSP: non-structural protein, ORF: open reading frame, PRR: pattern recognition receptor, STAT: signal transducer and activator of transcription.

Automatic matches of the figure's words to Homo sapiens gene names (unchecked): TF, STAT1, STAT2, IRF3, GRIP1
